MNXR111205: myo-inositol-hexakisphosphate 5-phosphohydrolase

Reaction: 1D-myo-inositol hexakisphosphate + 10 H(+) + H2O = myo-Inositol pentakisphosphate + phosphate
Mass and charge balanced.
Compounds:
- 1D-myo-inositol hexakisphosphate (MNXM1364235; chebi:58130), C6H6O24P6, charge -12, SMILES O=P([O-])([O-])O[C@H]1[C@H](OP(=O)([O-])[O-])[C@@H](OP(=O)([O-])[O-])[C@H](OP(=O)([O-])[O-])[C@@H](OP(=O)([O-])[O-])[C@H]1OP(=O)([O-])[O-]
- H(+) (MNXM1; mnx:PROTON), H, charge 1, SMILES [H+]
- H2O (WATER; mnx:WATER), H2O, charge 0, SMILES [H]O[H]
- myo-Inositol pentakisphosphate (MNXM62744; keggC:C15991), C6H17O21P5, charge 0, SMILES O=P(O)(O)OC1C(O)C(OP(=O)(O)O)C(OP(=O)(O)O)C(OP(=O)(O)O)C1OP(=O)(O)O
- phosphate (MNXM9; chebi:43474), HO4P, charge -2, SMILES [H]OP(=O)([O-])[O-]
EC numbers: 3.1.3.62 (multiple inositol-polyphosphate phosphatase)

The same reaction in each source database:
- MetaCyc RXN-7920: phytate + H2O => a D myo-inositol penta kis phosphate + phosphate
- ModelSEED rxn07415 (myo-inositol-hexakisphosphate 5-phosphohydrolase; R07584): H2O + Phytate = Phosphate + myo-Inositol pentakisphosphate
- ModelSEED rxn24520 (MIPP; 1D-myo-inositol-hexakisphosphate 5-phosphohydrolase; RXN-7920.c; inositol (1,3,4,5)-tetrakisphosphate 3-phosphatase; inositol 1,3,4,5-tetrakisphosphate 3-phosphomonoesterase; inositol 1,3,4,5-tetrakisphosphate-5-phosphomonoesterase; inositol tetrakisphosphate phosphomonoesterase; inositol-1,3,4,5-tetrakisphosphate 3-phosphatase; multiple inositol-polyphosphate phosphatase): H2O + Phytate = Phosphate + D-myo-inositol-pentakisphosphates
- ModelSEED rxn24521 (MIPP; 1D-myo-inositol-hexakisphosphate 5-phosphohydrolase; RXN-7920.r; inositol (1,3,4,5)-tetrakisphosphate 3-phosphatase; inositol 1,3,4,5-tetrakisphosphate 3-phosphomonoesterase; inositol 1,3,4,5-tetrakisphosphate-5-phosphomonoesterase; inositol tetrakisphosphate phosphomonoesterase; inositol-1,3,4,5-tetrakisphosphate 3-phosphatase; multiple inositol-polyphosphate phosphatase): H2O + Phytate = Phosphate + D-myo-inositol-pentakisphosphates
